Lipid IV(A) biosynthesis in Halothermothrix orenii (strain H 168 / OCM 544 / DSM 9562)

Class: Glycolipid biosynthesis

Sub-pathway: lipid IV(A) from (3R)-3-hydroxytetradecanoyl-[acyl-carrier-protein] and UDP-N-acetyl-alpha-D-glucosamine
Step 6 of 6: Tetraacyldisaccharide 4'-kinase, gene lpxK (Hore_18940), UniProt B8CZC3, EC 2.7.1.130
  a lipid A disaccharide + ATP = a lipid IVA + ADP + H(+) [RHEA:67840]
  Function: Transfers the gamma-phosphate of ATP to the 4'-position of a tetraacyldisaccharide 1-phosphate intermediate (termed DS-1-P) to form tetraacyldisaccharide 1,4'-bis-phosphate (lipid IVA).
  Evidence for the pathway: by sequence model
